ARFGEF3 (Homo sapiens): relations recorded in Comparative Toxicogenomics Database
This database curates links between chemicals and genes. Its gene-to-gene pairs are inferred by rule, often only because both genes are linked to the same chemical, so the cited papers may not show a direct effect.

ARFGEF3 has its expression controlled by NOG [PMID 27188386]; TGFB1 [PMID 30165855].
ARFGEF3 is affected by (+)-catechin [PMID 24763279]; 17beta-estradiol [PMID 30165855]; 2-palmitoylglycerol [PMID 37199045]; 4,4'-sulfonyldiphenol [PMID 31601247]; Arsenic [PMID 25304211]; BKM120 [PMID 36139627]; Enterolactone [PMID 19167446]; N(alpha)-methyl-L-tryptophan [PMID 31054353]; Resveratrol [PMID 19167446]; aflatoxin B1 [PMID 30157460]; all-trans-retinoic acid [PMID 21934132]; aristolochic acid A [PMID 33212167]; benzo[a]pyrene [PMID 21632981]; caffeine [PMID 35688186]; calcitriol [PMID 26485663]; cisplatin [PMID 27392435]; coumestrol [PMID 19167446]; cyclosporin A [PMID 20106945, 21632981, 25562108, 27989131]; dorsomorphin [PMID 27188386]; mercury dichloride [PMID 27188386]; nickel atom [PMID 24768652, 25583101]; panobinostat [PMID 26272509, 27188386]; phenylmercury acetate [PMID 26272509, 27188386]; potassium chromate [PMID 22714537]; quercetin [PMID 21632981].
ARFGEF3 is affected by silicon dioxide [PMID 25895662]; sotorasib [PMID 36139627]; sunitinib [PMID 31533062]; thimerosal [PMID 27188386]; trametinib [PMID 36139627]; trichostatin A [PMID 24935251]; valproic acid [PMID 24935251, 28001369, 29427782]; vorinostat [PMID 27188386].